MNXR147162: reaction in the MetaNetX namespace

Reaction: CMP-N-acetyl-beta-neuraminate = Colominic acid(non-reducing N- or O-acylneuraminyl residue)
Not balanced or not checked.
Compounds:
- CMP-N-acetyl-beta-neuraminate (MNXM1103953; chebi:57812), C20H29N4O16P, charge -2, SMILES CC(=O)N[C@H]1[C@H]([C@H](O)[C@H](O)CO)O[C@](OP(=O)([O-])OC[C@H]2O[C@@H](N3C=CC(N)=NC3=O)[C@H](O)[C@@H]2O)(C(=O)[O-])C[C@@H]1O
- Colominic acid(non-reducing N- or O-acylneuraminyl residue) (MNXM740814; keggC:C04799), C22H34N2O16*2, charge 0, SMILES [*]O[C@]1(C(=O)O)C[C@H](O)[C@@H](NC(C)=O)[C@H]([C@H](O)[C@@H](CO)O[C@]2(C(=O)O)C[C@H](O)[C@@H](NC(C)=O)[C@H]([C@H](O)[C@H]([*])CO)O2)O1

The same reaction in each source database:
- KEGG R01119: CMP-N-acetylneuraminate <=> Colominic acid(non-reducing N- or O-acylneuraminyl residue)
